A KEGG ortholog group

Functional classification
  KEGG Orthology (KO) > Brite Hierarchies > Protein families: genetic information processing > Ubiquitin system
  KEGG Orthology (KO) > Brite Hierarchies > Protein families: signaling and cellular processes > Lectins
  Ubiquitin system > Ubiquitin ligases (E3) > Multi subunit type E3 > SCF complex > Target recognizing subunit (F-box)
  Lectins > F-box lectins

This ortholog is F-box protein 17.
KEGG ortholog K10101
Symbol: FBXO17, FBXO26

Genes in model organisms
  Homo sapiens (human): FBXO17
  Mus musculus (house mouse): Fbxo17
  Rattus norvegicus (rat): Fbxo17

References
  Glenn KA et al. Diversity in tissue expression, substrate binding, and SCF complex formation for a lectin family of ubiquitin ligases. J Biol Chem 283:12717-29 (2008) doi:10.1074/jbc.M709508200
